triethyl phosphine gold
Homo sapiens, Comparative Toxicogenomics Database, MeSH C016797

Effects on cell and tissue processes:
- triethyl phosphine gold results in decreased cell population proliferation, in HT29 Cells (PMID 22091836)
- triethyl phosphine gold results in decreased cell population proliferation, in MCF-7 Cells (PMID 22091836)
